5-2-(4-((ethylmethylamino)carbonyl)-3-fluorophenyl)-alpha,alpha-dimethyl-N-1,3,4-thiadiazol-2-yl-5H-(1)benzopyrano(2,3-b)pyridin-5-acetamide
organism not stated, Comparative Toxicogenomics Database, MeSH C568960

5-2-(4-((ethylmethylamino)carbonyl)-3-fluorophenyl)-alpha,alpha-dimethyl-N-1,3,4-thiadiazol-2-yl-5H-(1)benzopyrano(2,3-b)pyridin-5-acetamide binds to protein:
- NR3C1 (PMID 21899328)
